N5x-N5y:*-C1a:C8x+C8y-C8x+C8y
KEGG reaction class RC00336 (atom-type changes at the reaction centre, the different atoms and the matched atoms)

[Substrate-product pairs]
Xanthosine / 7-Methylxanthosine
tRNA guanine / tRNA containing N7-methylguanine
G(5')pppPur-mRNA / m7G(5')pppR-mRNA

[Reactions]
S-Adenosyl-L-methionine + tRNA guanine <=> S-Adenosyl-L-homocysteine + tRNA containing N7-methylguanine (R00600)
S-Adenosyl-L-methionine + G(5')pppPur-mRNA + H+ <=> S-Adenosyl-L-homocysteine + m7G(5')pppR-mRNA (R03805)
S-Adenosyl-L-methionine + Xanthosine <=> S-Adenosyl-L-homocysteine + 7-Methylxanthosine (R07917)

[Pathways]
Caffeine metabolism (rn00232)
Metabolic pathways (rn01100)
Biosynthesis of secondary metabolites (rn01110)

[Orthologs]
mRNA (guanine-N7-)-methyltransferase [EC:2.1.1.56] (K00565)
7-methylxanthosine synthase [EC:2.1.1.158] (K12729)
